cresidine
Homo sapiens, Comparative Toxicogenomics Database, MeSH C013453

Cresidine results in increased expression of mRNA:
- AKR1B10, AKR1C2, ASF1A, FBXO30, GCLC, GCLM, GCNT3 (PMID 26198647)

Cresidine results in decreased expression of mRNA:
- SLC7A11 (PMID 26198647)
